Transcriptional regulatory networks associated with soluble sugar and citric acid metabolism during ‘kiyomi’ fruit development
Metabolomic and Transcriptomic Analyses Provide Insights into Metabolic Networks During Kiyomi Tangors Development and Ripening. Xin Song, et al. Plants (Basel). 2025 Sep;14(17). PMC12430881, F6

Transcriptional regulatory networks associated with soluble sugar and citric acid metabolism during ‘kiyomi’ fruit development. (a) Upper: schematic diagram of the soluble sugar metabolic pathway. SWEET, sugars will eventually be exported transporter; INV, invertase; SUS, sucrose synthase; SUT, sucrose transporter; SPS, sucrose phosphate synthetase. (a) Lower: blue circles represent structural genes involved in soluble sugars metabolism during fruit development and ripening. (b) Upper: schematic diagram of the citric acid biosynthesis and degradation pathway. CS, citrate synthase; ACO, aconitase; MDH, malate dehydrogenase; IDH, isocitrate dehydrogenase; GAD, glutamate decarboxylase; DiT, di-carboxylate transporter; PH/VHA/VHP, vacuolar-ATPases. (b) Lower: pink circles represent structural genes involved in citric acid biosynthesis and degradation

Candidate Homo sapiens genes, from OCR of the figure and alias matching: SPP1
